Pathway figure: Examples of subnetworks in network reconstructed from injured swine brain treated with VPA
Paper: Network Reconstruction Reveals that Valproic Acid Activates Neurogenic Transcriptional Programs in Adult Brain Following Traumatic Injury. Gerald A. Higgins, et al. Pharm Res. 2017;34(8):1658-1672. PMC5498621, F6
Text mining of the figure suggests these Homo sapiens genes: NEUROD1, SCG5, ASPNAT, NR1D1, PHYHIP, CHGA, MAST1, MYT1L, CASP3, NEFM, NR6A1, CDK5R1, DAAM2, NEFH, SYP, NEFL, ST18, MGAT5B, AGXT2, SNCA, INA, IAPP, OPALIN, MYO16, ACTC1, TUBB2B, MEF2D, PRRX1, THBS1, MEF2C, NFKBIE, PROX1, DNM1, PPARD, RELN, ELK1, GRIN2B, ASCL1, TBR1, BMP2, VIP, SOX10, CCL2, SMARCB1, VCAN, SIRT1, KIT, FGF7, TF, BCL2A1, CXCR4, XBP1, KLHL4
Text mining of the figure suggests these Mus musculus genes: Neurod1, Scg5, Nat8l, Nr1d1, Phyhip, Chga, Mast1, Myt1l, Casp3, Nefm, Nr6a1, Cdk5r1, Daam2, Nefh, Syp, Nefl, St18, Mgat5b, Agxt2, Snca, Ina, Iapp, Opalin, Myo16, Actc1, Tubb2b, Mef2d, Prrx1, Thbs1, Mef2c, Nfkbie, Prox1, Dnm1, Ppard, Reln, Elk1, Grin2b, Ascl1, Tbr1, Bmp2, Vip, Sox10, Ccl2, Smarcb1, Vcan, Sirt1, Kit, Fgf7, Cxcr4, Xbp1, Klhl4

Caption: Examples of subnetworks in network reconstructed from injured swine brain treated with VPA. These include 11% of the differentially-regulated molecules in the dataset, enriched for TFs, nuclear receptors and VPA pharmacogenomic genes (blue). Insets include a fraction of the genes associated with the cytoskeleton and nucleoplasm, and the 17 functionally-validated promoter targets of NEUROD1. Symbols in green indicate genes up-regulated by VPA in this model and the red indicate down-regulated genes. For extension of this network to the VPA pharmacodynamic pathway in human brain, see Supplementary Figure . In the entire dataset, the genes that discretize VPA response include CCL2, with 23 direct interactions, GRIN2B, with 20 direct interactions, and XBP1 with 4 direct interactions. Pathway contacts made using the “connect” function of IPA® (). For symbol key, see Supplementary Figure .
